Organism: Escherichia coli K-12 MG1655
EC: 2.1.1.176
Location: Cytoplasm (Potential)
General function: Defense mechanisms
Specific function: Specifically methylates the cytosine at position 967 (m5C967) of 16S rRNA

## Metabolites
S-Adenosylhomocysteine

## Gene Ontology
Function: binding; catalytic activity; methyltransferase activity; nucleic acid binding; RNA binding; RNA methyltransferase activity; rRNA methyltransferase activity; transferase activity; transferase activity, transferring one-carbon groups
Process: biological regulation; cellular macromolecule metabolic process; macromolecule metabolic process; metabolic process; ncRNA metabolic process; regulation of biological process; regulation of gene expression; regulation of macromolecule metabolic process; regulation of metabolic process; regulation of transcription; regulation of transcription, DNA-dependent; RNA metabolic process; rRNA metabolic process; rRNA processing

## References
PMID 9278503, PMID 14656444, PMID 10194318, PMID 16738553, PMID 10899996, PMID 9086272, PMID 8432722, PMID 8412700, PMID 10026269

Protein: Ribosomal RNA small subunit methyltransferase B (rsmB, b3289, UniProt P36929); also called 16S rRNA m5C967 methyltransferase, rRNA (cytosine-C(5)-)-methyltransferase rsmB